Relations of Homo sapiens CDH1 in PhosphoSitePlus, through Pathway Commons

CDH1 has its phosphorylation controlled by CSNK1A1 [PMID 17353278, 22770219, 35115926]; CSNK1D [PMID 17353278, 22770219, 35115926]; CSNK1E [PMID 17353278, 22770219, 35115926]; CSNK2A1 [PMID 17353278, 22770219, 35115926]; PRKCD [PMID 27203386]; SRC [PMID 11836526, 15601859, 18180459, 18624796, 20736484, 21983960 and 5 more].
CDH1 has its state changed by PRKCD [PMID 18791180, 25523949, 27203386]; SRC [PMID 8081883, 9628900, 10593980, 11279024, 11836526, 12571228 and 14 more].